Compound: Ethyl octanoate
KEGG compound C12292
Also called: Ethyl caprylate

Properties:
- Formula: C10H20O2
- Exact mass: 172.1463
- Mol weight: 172.26

Classification:
- Lipids > FA  Fatty acyls > FA07 Fatty esters > FA0710 Short fatty esters

Cross-references:
- CAS: 106-32-1
- PubChem: 14436
- ChEBI: 87426
- LIPIDMAPS: LMFA07010447
- KNApSAcK: C00035613
- NIKKAJI: J2.857F
